# (2E)-enoyl-[ACP]s

SwissLipids class SLM:000508857.
Parent class: Fatty acyl-[ACP]s
Lipid structures in the class: 10